Relations of Homo sapiens CALCB in Comparative Toxicogenomics Database, through Pathway Commons
This database curates links between chemicals and genes. Its gene-to-gene pairs are inferred by rule, often only because both genes are linked to the same chemical, so the cited papers may not show a direct effect.

CALCB has its expression controlled by NOG [PMID 27188386].
CALCB is affected by Copper [PMID 24690739]; N,N-diethyl-m-toluamide [PMID 27091632]; N-nitrosodiethylamine [PMID 21527772]; Tungsten carbide [PMID 23052192]; all-trans-retinoic acid [PMID 31600526]; arsenite(3-) [PMID 23974009]; benzo[a]pyrene [PMID 27901495]; bisphenol A [PMID 31601247]; capsaicin [PMID 17434803, 18584893]; capsazepine [PMID 18584893]; cisplatin [PMID 27392435]; cobalt atom [PMID 23052192]; copper(II) sulfate [PMID 19549813]; diallyl disulfide [PMID 36758788]; disulfiram [PMID 24690739]; dorsomorphin [PMID 27188386]; fipronil [PMID 27091632]; hydroquinone [PMID 31256213]; methylmercury chloride [PMID 28001369]; paracetamol [PMID 22230336]; thapsigargin [PMID 29453283]; trichostatin A [PMID 24935251]; tunicamycin [PMID 22378314, 29453283]; valproic acid [PMID 19101580, 23179753, 24383497, 24935251, 26272509, 27188386 and 2 more]; vorinostat [PMID 27188386].